Pathway figure: Pathway analysis in groups A (A) and B (B)
Paper: Prediction of non-small cell lung cancer metastasis-associated microRNAs using bioinformatics. Rong Wang, et al. Am J Cancer Res. 2015;5(1):32-51. PMC4300719, F6
Text mining of the figure suggests these Homo sapiens genes: RARB, FHIT, BAD, CASP9, E2F1, GAB2, ERBB2, DAO, RASSF1
